Architecture of the Banana Genome Hub and Interoperability between Biological Information Systems
The Banana Genome Hub. Gaëtan Droc, et al. Database (Oxford). 2013;2013:bat035. PMC3662865, F3

Architecture of the Banana Genome Hub and Interoperability between Biological Information Systems. Gene report can be displayed using Tripal, GBrowse or BioMart and edited with Artemis. Polypeptides can then be further analyzed with GreenPhylDB using for instance keywords and InterPro domains, with the Galaxy workflow manager by running personalized phylogenetic workflows and with Pathway Tools to study metabolic pathways through keywords or EC numbers. Finally, SNP stored in GBrowse can be investigated with SNiPlay. Genetic markers can be positioned on genetic maps using CMAP and investigated into the TropGeneDB, linked with the MGIS through ITC accession numbers. Germplasm material can then be requested to the ITC. Most of the systems were embedded using the Drupal CMS using HTML iframe.

Possible Homo sapiens genes, matched automatically to the figure's text: CST7, CD2AP, MAP3K8, SULT1E1, TXLNG
